(Gal)4 (Glc)1 (GlcNAc)3 (Neu5Ac)1 (Cer)1
KEGG glycan G00879

Properties:
* Mass: 1711.6 (Cer)
* Composition: (Gal)4 (Glc)1 (GlcNAc)3 (Neu5Ac)1 (Cer)1

Classification:
* Glycan epitopes [br08111.html]

Cross-references:
* CCSD
* :
* 1612
* 7615
* 12349
* 13952
* 15281
* 17361
* 17417
* 25572
* GlyTouCan:
* G50517DR
* JCGGDB:
* JCGG-STR011318
